EC 3.6.4.B7: RadA recombinase (BRENDA) (part 1 of 4)
Reaction: ATP + H2O = ADP + phosphate
Class: Hydrolases > Acting on acid anhydrides > Acting on acid anhydrides to facilitate cellular and subcellular movement
Synonyms: DNA repair and recombination protein, MvRadA, PhoRadA, Rad51, RadA, RadA intein, RadC1, RadC2, SSO0250, SsoRadA, SsRada
BRENDA pathways: oxidative phosphorylation
KEGG pathways: Biosynthesis of secondary metabolites; Purine metabolism
MetaCyc pathways: ATP biosynthesis

Protein in Saccharolobus solfataricus: radA (Q55075) (gene radA) [Graham 2013a]; studied in [Lee 2004]; radA (Q55075) [Graham 2013b, Seitz 1998, Rolfsmeier 2010, Seitz 2000, Ariza 2005, Chen 2007a, Haseltine 2009, Chen 2007b, Han 2014]; radA (Q55075) (i.e. Sulfolobus solfataricus) [Rolfsmeier 2018]
Reaction and mechanism in Saccharolobus solfataricus: ATP + H2O = ADP + phosphate (involved in DNA repair and in homologous recombination. Binds and assemble on single-stranded DNA to form a nucleoprotein filament. Hydrolyzes ATP in a ssDNA-dependent manner and promotes DNA strand exchange between homologous DNA molecules) [Ariza 2005]
Natural substrates and products in Saccharolobus solfataricus: ATP + H2O -> ADP + phosphate [Graham 2013a, Han 2014, Rolfsmeier 2018]; formation of SsoRadA-ssDNA complexes resulting in SsoRadA nucleoprotein filaments [Graham 2013a]; ATP + H2O -> ADP + phosphate (the RadA protein is a DNA-dependent ATPase, forms a nucleoprotein filament on DNA, and catalyzes DNA pairing and strand exchange) [Seitz 1998]; The RecA/RadA-facilitated strand exchange reaction occurs in two steps: (a) the recombinases bind to ssDNA, forming a nucleoprotein complex, and (b) the nucleoprotein complex invades a homologous dsDNA, such that the invading RadA-ssDNA base pairs with the complimentary strand of the dsDNA whereas the other stranded of the DNA becomes ssDNA, forming a so-called D-loop structure. The D-loop structure is a very important intermediate in DNA repair or DNA replication processes. Formation of RadA-ssDNA filaments and stabilization, rotation mechanism of the enzyme nanobiomotor, overview [Han 2014]
Substrates and products in Saccharolobus solfataricus: ATP + H2O -> ADP + phosphate (SsoRadA ssDNA-dependent ATPase activity) [Graham 2013a]; formation of SsoRadA-ssDNA complexes [Graham 2013a]; ATP + H2O -> ADP + phosphate (the ATPase activity of SsoRadA is ssDNA-dependent. It is suggested that the recombinase first binds ATP, then binds DNA. ATP hydrolysis has no effect on ssDNA binding. After the protein is bound to ssDNA, it hydrolyzes ATP) [Graham 2013b]; ATP + H2O -> ADP + phosphate (the RadA protein is a ssDNA-dependent ATPase. ATP hydrolysis is less efficient in the presence of double-stranded DNA, and almost no hydrolysis occurs in the absence of DNA. It forms a nucleoprotein filament on DNA, and catalyzes DNA pairing and strand exchange) [Seitz 1998]; ATP + H2O -> ADP + phosphate (ssDNA-dependent ATPase activity) [Rolfsmeier 2010]; ATP + H2O -> ADP + phosphate (the DNA exchange protein RadA displays preference for binding to DNA sequences that are rich in G residues, and under-represented in A and C residues) [Seitz 2000]; methods for DNA and ATP binding assays, strand invasion and exchange, and ATPase assays, detailed overview [Rolfsmeier 2018]
Metals and ions in Saccharolobus solfataricus: Mg2+ (required) [Graham 2013a, Seitz 1998, Han 2014, Rolfsmeier 2018]
Activators (+) in Saccharolobus solfataricus: SsoRal3 (UniProtID Q97X93, pI of 6.7, a recombinase paralogue from Sulfolobus solfataricus that enhances SsoRadA ssDNA binding and strand displacement. SsoRal3 protein is a ssDNA-dependent ATPase that can catalyze strand invasion at both saturating and subsaturating concentrations. It can bind both ssDNA and dsDNA, but its binding preference is altered by the presence or absence of ATP. SsoRal3 alters SsoRadA ssDNA-dependent ATPase activity, addition of SsoRal3 to SsoRadA nucleoprotein filaments reduces total ATPase activity. Subsaturating concentrations of SsoRal3 increase the ssDNA binding activity of SsoRadA approximately 9fold and also increase the persistence of SsoRadA catalyzed strand invasion products. SsoRal3 functions to stabilize the SsoRadA presynaptic filament. SsoRal3 can catalyze strand invasion and extends the persistence of SsoRadA-mediated D-loops) [Graham 2013a]; SsoRal1 protein (in addition to constraining SsoRadA ssDNA-dependent ATPase activity, SsoRal1 enhances SsoRadA ssDNA binding, effectively influencing activities necessary for presynaptic filament formation. This results in enhanced SsoRadA-mediated strand invasion in the presence of SsoRal1 and suggests a filament stabilization function for the SsoRal1 protein) [Graham 2013b]; ssDNA (the RadA protein is a ssDNA-dependent ATPase) [Seitz 1998]; Rad54 protein (the Rad54 protein is a double-strand DNA-dependent ATPase that can alter the topology of duplex DNA. Like its eukaryotic homolog, it interacts directly with the SsoRadA, to stimulate DNA strand exchange) [Haseltine 2009]
Inhibitors (-) in Saccharolobus solfataricus: Sulfolobus solfataricus single-stranded DNA binding protein (the tetrameric form of Sulfolobus solfataricus single-stranded DNA binding protein significantly inhibits SsoRadA ssDNA-dependent ATPase activity under both saturating and subsaturating conditions. Direct interaction between Sulfolobus solfataricus single-stranded DNA binding protein and SsoRadA may occur in vivo prior to the formation of the SsoRadA nucleoprotein filament) [Rolfsmeier 2010]
kcat/KM in Saccharolobus solfataricus: 0.02 mM-1 s-1 for ATP (pH 7.5, 37°C, 6 mM MgCl2, addition of poly(dT)) [Seitz 1998]; 0.12 mM-1 s-1 for ATP (pH 7.5, 65°C, 6 mM MgCl2, addition of poly(dT)) [Seitz 1998]; 0.14 mM-1 s-1 for ATP (pH 7.5, 75°C, 6 mM MgCl2, addition of poly(dT)) [Seitz 1998]; 0.17 mM-1 s-1 for ATP (pH 7.5, 85°C, 6 mM MgCl2, addition of poly(dT)) [Seitz 1998]
Function in Saccharolobus solfataricus: physiological function (recombinases of the RecA family play vital roles in homologous recombination, a high-fidelity mechanism to repair DNA double-stranded breaks. These proteins catalyze strand invasion and exchange after forming dynamic nucleoprotein filaments on ssDNA) [Graham 2013b]; physiological function (homologous recombinational repair is an essential mechanism for repair of double-strand breaks in DNA. Recombinases of the RecA-fold family play a crucial role in this process, forming filaments that utilize ATP to mediate their interactions with singleand double-stranded DNA) [Ariza 2005]; physiological function (RecA family protein filaments may function as rotary motors) [Chen 2007a]; evolution (the enzyme belongs to the RecA/RadA family of recombinase proteins of the AAA + ATPases, including RecA proteins of bacteria, RadAs in archaea, Rad51 and DMC1 proteins in Eukaryotes. Archaea and eukaryotes encode RadA/Rad51 paralogues, such as Rad55/57 in yeast, Rad51B/C/D, Xrcc2 and Xrcc3 in mammals, and RadB, RadC in Archaea, which facilitate homologous recombination by interacting with RadA/Rad51 recombinases. Archaeal RadA and eukaryotic Rad51 proteins show high amino acid sequence identities to each other (over 40%) but they are more distantly related to bacterial RecA proteins, exhibiting about 20% sequence identity. Archaeal and eukaryotic recombinases are also more closely related to each other at protein domain structure. RadA paralogues represent another major group of AAA + ATPases involved in DNA damage repair in Archaea) [Han 2014]; metabolism (nanobiomotors perform various important functions in the cell, and they also emerge as potential vehicle for drug delivery. The proteins employ conserved ATPase domains to convert chemical energy to mechanical work and motion. Some are active during DNA damage repair. All nanobiomotors contain an ATPase domain that adopts RecA fold structure, characteristic for RecA/RadA family proteins, structural analyses of archaeal nucleic acid biomotors and the molecular mechanisms of how ATP binding and hydrolysis promote the conformation change that drives mechanical motion) [Han 2014]; the ring and right-handed filament structures of RadAs, domain structure and organization, overview. In the absence of ATP, the Walker motifs adopt a conformation to hold the ATP-binding site open and do not interact with the adjacent ATPase domain [Han 2014]; physiological function (homologous recombination protein RadA/Rad51 recombinase binds to 3'-pertruding ends of dsDNA mediating the strand invasion reaction in homologous recombination. The recombinases are essential mediators of homologous recombination, an activity that is required for repairing dsDNA breaks and re-starting of stalled DNA replication forks. The RecA/RadA-facilitated strand exchange reaction occurs in two steps: (a) the recombinases bind to ssDNA, forming a nucleoprotein complex, and (b) the nucleoprotein complex invades a homologous dsDNA, such that the invading RadA-ssDNA base pairs with the complimentary strand of the dsDNA whereas the other stranded of the DNA becomes ssDNA, forming a so-called D-loop structure. The D-loop structure is a very important intermediate in DNA repair or DNA replication processes. Rotation mechanism of the enzyme nanobiomotor. RadA provides a prototype nanobiomotor for studying conversion of chemical energy to mechanical movement. In the clockwise rotation model, ATP binding and hydrolysis at the core domain result in repositioning of NTD and core domain and rotation between two adjacent subunits. Unlike most nanobiomotors that translocate along DNA, RadA polymers do not move along ssDNA or dsDNA but rotate around the axis like F1 ATPase) [Han 2014]
Variants in Saccharolobus solfataricus: K120A (reduced ATPase activity, mutant K120A is able to bind ssDNA with ATP, ADP, or ATPgammaS under saturating protein conditions, but failed to bind well at subsaturating concentrations with ATP or ATPgammaS) [Graham 2013b]; K120R (reduced ATPase activity, mutant only binds ATP in the presence of ssDNA) [Graham 2013b]; K27A mutant does not produced a D-loop product as compared to that of the wild type SsoRadA protein, 90–100% reduction of the surface plasmon resonance binding signal, exhibits weaker affinity to dsDNA as compared to wild-type protein [Chen 2007b]; K27A mutant does not produced a D-loop product as compared to that of the wild type SsoRadA protein, mutant exhibits slower ssDNA association rate [Chen 2007b]; K27R mutant does not produced a D-loop product as compared to that of the wild type SsoRadA protein, exhibits weaker affinity to dsDNA as compared to wild-type protein [Chen 2007b]; K60A mutant does not produced a D-loop product as compared to that of the wild type SsoRadA protein [Chen 2007b]; K60A mutant does not produced a D-loop product as compared to that of the wild type SsoRadA protein, mutants is defective in dsDNA binding [Chen 2007b]; K60R mutant does not produced a D-loop product as compared to that of the wild type SsoRadA protein, binds dsDNA as well as wild-type protein [Chen 2007b]; R217A mutant does not produced a D-loop product as compared to that of the wild type SsoRadA protein, association and dissociation kinetics largely identical or similar to that of the wild-type protein, exhibits weaker affinity to dsDNA as compared to wild-type protein [Chen 2007b]; R217K mutant does not produced a D-loop product as compared to that of the wild type SsoRadA protein, mutant exhibits slower ssDNA association rate, surface plasmon resonance binding signals is similar to that of wild-type protein, exhibits weaker affinity to dsDNA as compared to wild-type protein [Chen 2007b]; R223A mutant does not produced a D-loop product as compared to that of the wild type SsoRadA protein, association and dissociation kinetics largely identical or similar to that of the wild-type protein, 90–100% reduction of the surface plasmon resonance binding signal, mutants is defective in dsDNA binding [Chen 2007b]; R223K mutant does not produced a D-loop product as compared to that of the wild type SsoRadA protein, surface plasmon resonance binding signals is similar to that of wild-type protein, mutants is defective in dsDNA binding [Chen 2007b]
Variants in Saccharolobus solfataricus: R229A mutant does not produced a D-loop product as compared to that of the wild type SsoRadA protein, association and dissociation kinetics largely identical or similar to that of the wild-type protein, 90–100% reduction of the surface plasmon resonance binding signal, mutants is defective in dsDNA binding [Chen 2007b]; R229K mutant does not produced a D-loop product as compared to that of the wild type SsoRadA protein, surface plasmon resonance binding signals is similar to that of wild-type protein, mutants is defective in dsDNA binding [Chen 2007b]
Subunits in Saccharolobus solfataricus: oligomer (Sso RadA proteins are capable of self-assembling into long and fine helical filaments up to 1 lm in length. This unusual protein filament exists not only in solution but also in RadA protein crystals without addition of any nucleotide cofactor. Sso RadA protein filament will dissemble upon incubation with ssDNA substrate and AMP-PNP, and then form only nucleoprotein filaments) [Lee 2004]; x * 35867, calculated from sequence [Ariza 2005]; polymer (the enzyme can selfpolymerize into left-handed helical filaments) [Chen 2007a]; enzyme domain organization, structure comparisons, overview [Han 2014]; x * 35900, about, sequence calculation [Rolfsmeier 2018]
Molecular weight in Saccharolobus solfataricus: 35867 Da (x * 35867, calculated from sequence) [Ariza 2005]
pH optimum in Saccharolobus solfataricus: 7 (ATPase assay at) [Graham 2013a]; 8 (displacement loop assay at) [Graham 2013a]; 7.5 (assay at) [Lee 2004, Rolfsmeier 2018]; 7 (assay at) [Graham 2013b]
Temperature optimum in Saccharolobus solfataricus: 67 °C (assay at) [Lee 2004]; 80 °C (assay at) [Graham 2013b]; 70-80 °C [Rolfsmeier 2018]
Temperature range in Saccharolobus solfataricus: 65-85 °C (DNA-dependent ATP hydrolysis occurrs exclusively at elevated temperatures (65°C, 75°C, 85°C), and very little hydrolysis occurrs at 37°C) [Seitz 1998]
Crystal structure in Saccharolobus solfataricus: expression as a MBP-RadA-His6-fusion protein in Escherichia coli [Lee 2004]; crystal structure of full-length enzyme, quality crystals are grown at 4°C using the hanging drop vapour diffusion method against a reservoir containing 0.5 ml 0.1 M TrisHCl, pH 9.5 with 10% (v/v) tert-butanol, resolution of 3.2 A. crystal structure reveals a conformation of fine filaments in the absence of nucleotides [Ariza 2005]; hanging drop vapour diffusion method, crystal structure of the left-handed archaeal RadA helical filament [Chen 2007a]; crystallized using the hanging drop vapor diffusion method, crystal structure of Sulfolobus solfataricus RadA overwound right-handed filament with three monomers per helical pitch. This structure reveals conformational details of the first ssDNA binding disordered loop (denoted L1 motif) and the dsDNA binding N-terminal domain (NTD). L1 and NTD together form an outwardly open palm structure on the outer surface of the helical filament. Inside this palm structure, five conserved basic amino acid residues (K27, K60, R117, R223 and R229) surround a 25 A pocket that is wide enough to accommodate anionic ssDNA, dsDNA or both. These five positively charged residues are essential for DNA binding and for RadA-catalyzed D-loop formation [Chen 2007b]; crystal structure analysis, PDB IDs 2DFL and 2BKE [Han 2014]
Cloning in Saccharolobus solfataricus: gene radA, recombinant expression in Escherichia coli strain Rosetta [Graham 2013a]; expression in Escherichia coli [Chen 2007a]; gene radA, recombinant overexpression in Escherichia coli strain Rosetta [Rolfsmeier 2018]
Purification in Saccharolobus solfataricus: recombinant enzyme from Escherichia coli strain Rosetta by affinity chromatography, dialysis, anion exchange cchromatography [Graham 2013a]; large scale [Lee 2004]; mutant proteins K120A and K120R [Graham 2013b]; recombinant enzyme from Escherichia coli strain Rosetta by affinity and anion exchange chromatography, and dialysis, protein concentration using PEG, method, overview [Rolfsmeier 2018]
Application in Saccharolobus solfataricus: pharmacology (application potential of archaeal nanobiomotors in drug delivery) [Han 2014]
Names used in Saccharolobus solfataricus: SsoRadA [Graham 2013a, Graham 2013b, Rolfsmeier 2010, Haseltine 2009, Rolfsmeier 2018]; RadA [Seitz 1998, Seitz 2000, Ariza 2005, Chen 2007a, Chen 2007b, Han 2014, Rolfsmeier 2018]; SSO0250 (locus name) [Ariza 2005, Chen 2007a]; SsRada [Ariza 2005]; SSO0250 locus name [Chen 2007b]; RadA recombinase [Rolfsmeier 2018]; SsoRadA recombinase [Rolfsmeier 2018]

Protein in Pyrobaculum islandicum: radA (Q9UWR5) [Spies 2000]
Substrates and products in Pyrobaculum islandicum: ATP + H2O -> ADP + phosphate (the enzyme binds ssDNA, hydrolyzes ATP in a DNA-dependent manner and to catalyzes DNA strand exchange.It shows the ability to bind ssDNA and catalyze DNA strand exchange between ssDNA and homologous linear dsDNA. The ssDNA-dependent ATPase activity displays a temperature-dependent capacity to exist in two different catalytic modes, with 75°C being the critical threshold temperature) [Spies 2000]
Metals and ions in Pyrobaculum islandicum: Mg2+ (the enzyme requires the presence of bivalent cations, such as Mg2+ and Mn2+) [Spies 2000]; Mn2+ (the enzyme requires the presence of bivalent cations, such as Mg2+ and Mn2+) [Spies 2000]
Activators (+) in Pyrobaculum islandicum: ssDNA (at 75°C, all DNAs tested stimulated ATPase activity of the RadA. The ssDNA-dependent ATPase activity of displays a temperature-dependent capacity to exist in two different catalytic modes, with 75°C being the critical threshold temperature) [Spies 2000]
KM in Pyrobaculum islandicum: 49 mM for ATP (pH 7.7, 80°C, 0.02 mM poly(dT)) [Spies 2000]; 53 mM for ATP (pH 7.7, 82°C, 0.02 mM poly(dT)) [Spies 2000]; 54 mM for ATP (pH 7.7, 75°C, 0.02 mM poly(dC)) [Spies 2000]; 54 mM for ATP (pH 7.7, 85°C, 0.02 mM poly(dT)) [Spies 2000]; 54 mM for ATP (pH 7.7, °C, 0.02 mM M13mp18ssDNA) [Spies 2000]; 57 mM for ATP (pH 7.7, °C, 0.02 mM M13mp19dsDNA) [Spies 2000]; 65 mM for ATP (pH 7.7, 75°C, 0.02 mM poly(dT)) [Spies 2000]; 96 mM for ATP (pH 7.7, 70°C, 0.02 mM poly(dT)) [Spies 2000]; 121 mM for ATP (pH 7.7, 90°C, 0.02 mM poly(dT)) [Spies 2000]; 122 mM for ATP (pH 7.7, 75°C, 0.02 mM poly(dA)) [Spies 2000]; 123 mM for ATP (pH 7.7, 65°C, 0.02 mM poly(dT)) [Spies 2000]; 409 mM for ATP (pH 7.7, 55°C, 0.02 mM poly(dT)) [Spies 2000]; 484 mM for ATP (pH 7.7, 75°C, 0.02 mM DNA) [Spies 2000]; 531 mM for ATP (pH 7.7, 37°C, 0.02 mM poly(dT)) [Spies 2000]
kcat in Pyrobaculum islandicum: 0.013 s-1 for ATP (pH 7.7, °C, 0.02 mM M13mp19dsDNA) [Spies 2000]; 0.015 s-1 for ATP (pH 7.7, 37°C, 0.02 mM poly(dT)) [Spies 2000]; 0.018 s-1 for ATP (pH 7.7, 75°C, 0.02 mM DNA) [Spies 2000]; 0.025 s-1 for ATP (pH 7.7, 55°C, 0.02 mM poly(dT)) [Spies 2000]; 0.028 s-1 for ATP (pH 7.7, 90°C, 0.02 mM poly(dT)) [Spies 2000]; 0.04 s-1 for ATP (pH 7.7, 75°C, 0.02 mM poly(dA)) [Spies 2000]; 0.042 s-1 for ATP (pH 7.7, 65°C, 0.02 mM poly(dT)) [Spies 2000]; 0.048 s-1 for ATP (pH 7.7, 70°C, 0.02 mM poly(dT)) [Spies 2000]; 0.052 s-1 for ATP (pH 7.7, °C, 0.02 mM M13mp18ssDNA) [Spies 2000]; 0.059 s-1 for ATP (pH 7.7, 75°C, 0.02 mM poly(dT)) [Spies 2000]; 0.064 s-1 for ATP (pH 7.7, 80°C, 0.02 mM poly(dT)) [Spies 2000]; 0.065 s-1 for ATP (pH 7.7, 82°C, 0.02 mM poly(dT)) [Spies 2000]; 0.067 s-1 for ATP (pH 7.7, 75°C, 0.02 mM poly(dC)) [Spies 2000]; 0.068 s-1 for ATP (pH 7.7, 85°C, 0.02 mM poly(dT)) [Spies 2000]
Temperature optimum in Pyrobaculum islandicum: 85 °C (the rate of the ATP hydrolysis increases with temperature up to 85°C, the maximum temperature at which the protein maintains its secondary structure) [Spies 2000]
Temperature range in Pyrobaculum islandicum: 75 °C (the enzyme exhibits a biphasic Arrhenius plot of ATP hydrolysis with two characteristic energies of activation with a break point at 75°C. The activation energy below 75°C is higher than that above the break point. The cooperativity of ATP hydrolysis and ssDNA-binding ability of the protein above 75°C are greater than those at lower temperatures) [Spies 2000]
Thermal stability in Pyrobaculum islandicum: 25-87 °C (the enzyme maintains its secondary structure and activities in vitro at high temperatures, up to 87°C. It also shows high stability of 18.3 kcal/mol at 25°C and neutral pH) [Spies 2000]
Organic solvents in Pyrobaculum islandicum: guanidine-HCl (the enzyme is stable up to 4.5 M guanidine hydrochloride) [Spies 2000]

Protein in Methanococcus voltae: radA (O73948) [Du 2012, Qian 2005, Qian 2007, Qian 2006, Wu 2004, Han 2014]
Natural substrates and products in Methanococcus voltae: ATP + H2O -> ADP + phosphate [Han 2014]; The RecA/RadA-facilitated strand exchange reaction occurs in two steps: (a) the recombinases bind to ssDNA, forming a nucleoprotein complex, and (b) the nucleoprotein complex invades a homologous dsDNA, such that the invading RadA-ssDNA base pairs with the complimentary strand of the dsDNA whereas the other stranded of the DNA becomes ssDNA, forming a so-called D-loop structure. The D-loop structure is a very important intermediate in DNA repair or DNA replication processes. Formation of RadA-ssDNA filaments and stabilization, rotation mechanism of the enzyme nanobiomotor, overview [Han 2014]
Substrates and products in Methanococcus voltae: ATP + H2O -> ADP + phosphate (single-stranded DNA-dependent ATPase) [Qian 2007]; ATP + H2O -> ADP + phosphate (both ATP hydrolysis and DNA strand exchange requires accessibility to an active conformation similar to the crystallized ATPase-active form in the presence of ATP, Mg2+ and K+) [Qian 2006]
Metals and ions in Methanococcus voltae: Mg2+ (required for ATPase activity. The enzyme contains a secondary Mg2+ site as well as a canonical P-loop and nucleotide-lined primary Mg2+ site. The secondary Mg2+ site is important for modulating the ATPase activity) [Qian 2007]; K+ (Mg2+ als well as K+ ions are absorbed at the ATPase center. K+ (but not Na+), stimulates the ATP hydrolysis reaction with an apparent dissociation constant of about 40 mM. The strand exchange activity of the wild-type enzyme is also stimulated by potassium with an apparent dissociation constant of 35 mM) [Qian 2006]; Mg2+ (Mg2+ als well as K+ ions are absorbed at the ATPase center) [Qian 2006]; Mg2+ (required) [Han 2014]
Inhibitors (-) in Methanococcus voltae: NaCl (minimal inhibitory effect by 40 mM NaCl further suggests that the protein does not have adequate affinity for sodium) [Qian 2006]
Function in Methanococcus voltae: physiological function (archaeal RadA proteins are close homologues of eukaryal Rad51 and DMC1 proteins and are remote homologues of bacterial RecA proteins. For the repair of double-stranded breaks in DNA, these recombinases promote a pivotal strand-exchange reaction between homologous single-stranded and double-stranded DNA substrates. This DNA-repair function also plays a key role in the resistance of cancer cells to chemotherapy and radiotherapy and in the resistance of bacterial cells to antibiotics) [Du 2012]; physiological function (play a key role in DNA repair by forming helical nucleoprotein filaments which promote a hallmark strand exchange reaction between homologous DNA substrates) [Qian 2007]; evolution (the enzyme belongs to the RecA/RadA family of recombinase proteins, including RecA proteins of bacteria, RadAs in archaea, Rad51 and DMC1 proteins in Eukaryotes. Archaea and eukaryotes encode RadA/Rad51 paralogues, such as Rad55/57 in yeast, Rad51B/C/D, Xrcc2 and Xrcc3 in mammals, and RadB, RadC in Archaea, which facilitate homologous recombination by interacting with RadA/Rad51 recombinases. Archaeal RadA and eukaryotic Rad51 proteins show high amino acid sequence identities to each other (over 40%) but they are more distantly related to bacterial RecA proteins, exhibiting about 20% sequence identity. Archaeal and eukaryotic recombinases are also more closely related to each other at protein domain structure. RadA paralogues represent another major group of AAA + ATPases involved in DNA damage repair in Archaea) [Han 2014]; metabolism (nanobiomotors perform various important functions in the cell, and they also emerge as potential vehicle for drug delivery. The proteins employ conserved ATPase domains to convert chemical energy to mechanical work and motion. Some are active during DNA damage repair. All nanobiomotors contain an ATPase domain that adopts RecA fold structure, characteristic for RecA/RadA family proteins, structural analyses of archaeal nucleic acid biomotors and the molecular mechanisms of how ATP binding and hydrolysis promote the conformation change that drives mechanical motion) [Han 2014]; the ring and right-handed filament structures of RadAs, domain structure and organization, overview. In the absence of ATP, the Walker motifs adopt a conformation to hold the ATP-binding site open and do not interact with the adjacent ATPase domain [Han 2014]; physiological function (homologous recombination protein RadA/Rad51 recombinase binds to 3'-pertruding ends of dsDNA mediating the strand invasion reaction in homologous recombination. The recombinases are essential mediators of homologous recombination, an activity that is required for repairing dsDNA breaks and re-starting of stalled DNA replication forks. The RecA/RadA-facilitated strand exchange reaction occurs in two steps: (a) the recombinases bind to ssDNA, forming a nucleoprotein complex, and (b) the nucleoprotein complex invades a homologous dsDNA, such that the invading RadA-ssDNA base pairs with the complimentary strand of the dsDNA whereas the other stranded of the DNA becomes ssDNA, forming a so-called D-loop structure. The D-loop structure is a very important intermediate in DNA repair or DNA replication processes. Rotation mechanism of the enzyme nanobiomotor. RadA provides a prototype nanobiomotor for studying conversion of chemical energy to mechanical movement. In the clockwise rotation model, ATP binding and hydrolysis at the core domain result in repositioning of NTD and core domain and rotation between two adjacent subunits. Unlike most nanobiomotors that translocate along DNA, RadA polymers do not move along ssDNA or dsDNA but rotate around the axis like F1 ATPase) [Han 2014]
Variants in Methanococcus voltae: D246A (loss of binding a second Mg2+. Initial ATP turnover rate is reduced by about 20-fold) [Qian 2007]; D246N (initial ATP turnover rate is reduced by about 20-fold) [Qian 2007]; D302K (mutant protein shows comparable strand exchange efficiencies in the presence of either potassium or sodium) [Qian 2006]; E151D (mutant protein retains potassium preference in promoting strand exchange. Reduced ATPase activity and normal strand exchange activity) [Qian 2006]; E151K (mutant protein retains potassium preference in promoting strand exchange. Reduced ATPase activity and normal strand exchange activity) [Qian 2006]
Subunits in Methanococcus voltae: enzyme domain organization, structure comparisons, overview [Han 2014]
pH range in Methanococcus voltae: 7.5 (assay at) [Wu 2004]
Crystal structure in Methanococcus voltae: crystallization of a hexameric form of a truncated Methanococcus voltae RadA protein devoid of its small N-terminal domain, crystals are grown by the hanging drop method The RadA hexamers further assemble into two-ringed assemblies [Du 2012]; hanging drop crystallization method at 21°C crystal structure of the enzyme in complex with ADP and Mg2+ at 2.1 A resolution [Qian 2005]; hanging drop crystallization method at 21 °C. Enzyme in complex with AMP-PNP and K+ (2.7 A resolution), enzyme in complex with AMP-PNP (2.9 A resolution), enzyme in complex with ADP (2.4 A resolution) [Qian 2006]; hanging drop crystallization method at room temperature, enzyme in complex with the ATP analog AMP-PNP at 2.0 A resolution. The RadA filament is a 106.7 A pitch helix with six subunits per turn. The DNA binding loops L1 and L2 are located in close proximity to the filament axis. The ATP analog is buried between two RadA subunits [Wu 2004]; crystal structure analysis, enzyme with bound AMP-PNP, PDB ID 1T4G [Han 2014]
Application in Methanococcus voltae: pharmacology (application potential of archaeal nanobiomotors in drug delivery) [Han 2014]
Names used in Methanococcus voltae: RadA [Du 2012, Wu 2004, Han 2014]; MvRadA [Qian 2005, Qian 2007, Wu 2004]

References:
[Graham 2013a] Graham, W.J.; Haseltine, C.A. A recombinase paralog from the hyperthermophilic crenarchaeon Sulfolobus solfataricus enhances SsoRadA ssDNA binding and strand displacement (2013), Gene, 515, 128-139.
[Du 2012] Du, L.; Luo, Y. Structure of a hexameric form of RadA recombinase from Methanococcus voltae (2012), Acta Crystallogr. Sect. F, 68, 511-516.
[Lee 2004] Lee, M.H.; Leng, C.H.; Chang, Y.C.; Chou, C.C.; Chen, Y.K.; Hsu, F.F.; Chang, C.S.; Wang, A.H., Wang, T.F. Self-polymerization of archaeal RadA protein into long and fine helical filaments (2004), Biochem. Biophys. Res. Commun., 323, 845-851.
[Qian 2005] Qian, X.; Wu, Y.; He, Y.; Luo, Y. Crystal structure of Methanococcus voltae RadA in complex with ADP: hydrolysis-induced conformational change (2005), Biochemistry, 44, 13753-13761.
[Qian 2007] Qian, X.; He, Y.; Luo, Y. Binding of a second magnesium is required for ATPase activity of RadA from Methanococcus voltae (2007), Biochemistry, 46, 5855-5863.
[Graham 2013b] Graham, W.J. 5th; Rolfsmeier, M.L.; Haseltine, C.A. An archaeal RadA paralog influences presynaptic filament formation (2013), DNA Repair, 12, 403-413.
[Spies 2000] Spies, M.; Kil, Y.; Masui, R.; Kato, R.; Kujo, C.; Ohshima, T.; Kuramitsu, S.; Lanzov, V. The RadA protein from a hyperthermophilic archaeon Pyrobaculum islandicum is a DNA-dependent ATPase that exhibits two disparate catalytic modes, with a transition temperature at 75°C (2000), Eur. J. Biochem., 267, 1125-1137.
[Seitz 1998] Seitz, E.M.; Brockman, J.P.; Sandler, S.J.; Clark, A.J.; Kowalczykowski, S.C. RadA protein is an archaeal RecA protein homolog that catalyzes DNA strand exchange (1998), Genes Dev., 12, 1248-1253.
[Qian 2006] Qian, X.; He, Y.; Wu, Y.; Luo, Y. Asp302 determines potassium dependence of a RadA recombinase from Methanococcus voltae (2006), J. Mol. Biol., 360, 537-547.
[Rolfsmeier 2010] Rolfsmeier, M.L.; Haseltine, C.A. The single-stranded DNA binding protein of Sulfolobus solfataricus acts in the presynaptic step of homologous recombination (2010), J. Mol. Biol., 397, 31-45.
[Wu 2004] Wu, Y.; He, Y.; Moya, I.A.; Qian, X.; Luo, Y. Crystal structure of archaeal recombinase RADA: a snapshot of its extended conformation (2004), Mol. Cell., 15, 423-435.
[Seitz 2000] Seitz, E.M.; Kowalczykowski, S.C. The DNA binding and pairing preferences of the archaeal RadA protein demonstrate a universal characteristic of DNA strand exchange proteins (2000), Mol. Microbiol., 37, 555-560.
[Ariza 2005] Ariza, A.; Richard, D.J.; White, M.F.; Bond, C.S. Conformational flexibility revealed by the crystal structure of a crenarchaeal RadA (2005), Nucleic Acids Res., 33, 1465-1473.
[Chen 2007a] Chen, L.T.; Ko, T.P.; Chang, Y.C.; Lin, K.A.; Chang, C.S.; Wang, A.H.; Wang, T.F. Crystal structure of the left-handed archaeal RadA helical filament: identification of a functional motif for controlling quaternary structures and enzymatic functions of RecA family proteins (2007), Nucleic Acids Res., 35, 1787-1801.
[Haseltine 2009] Haseltine, C.A.; Kowalczykowski, S.C. An archaeal Rad54 protein remodels DNA and stimulates DNA strand exchange by RadA (2009), Nucleic Acids Res., 37, 2757-2770.
[Chen 2007b] Chen, L.T.; Ko, T.P.; Chang, Y.W.; Lin, K.A.; Wang, A.H.; Wang, T.F. Structural and functional analyses of five conserved positively charged residues in the L1 and N-terminal DNA binding motifs of archaeal RADA protein (2007), PLoS One, 2, e858.
[Han 2014] Han, W.; Shen, Y.; She, Q. Nanobiomotors of archaeal DNA repair machineries: current research status and application potential (2014), Cell Biosci., 4, 32.
[Rolfsmeier 2018] Rolfsmeier, M.; Haseltine, C. The RadA recombinase and paralogs of the hyperthermophilic archaeon Sulfolobus solfataricus (2018), Methods Enzymol., 600, 255-284 .